Ligand: Impg2
Organism: Mus musculus
Protein name: Interphotoreceptor matrix proteoglycan 2

Receptors in cell-cell communication lists:
- Prlr (Prolactin receptor): listed by LIANA mouse consensus